Rnase2a (MGI:MGI:1890465)
GO-CAM causal activity model. Organism: Mus musculus.

Annotated activities:
- Rnase2a has RNA nuclease activity [sequence similarity: PMID 11331942]